Pathway figure: The sucrose synthesis pathway under wild type and PGM mutant
Paper: Challenges of Inversely Estimating Jacobian from Metabolomics Data. Xiaoliang Sun, et al. Front Bioeng Biotechnol. 2015;3:188. PMC4649029, F1

Caption: The sucrose synthesis pathway under wild type and PGM mutant. The triose phosphate is imported from the chloroplast to synthesize sucrose in the cytosol. The total amount of triose phosphate in the chloroplast is a constant value. In the wide type, most triose phosphate is used to form the starch; in PGM mutant, the starch synthesis pathway is cut off, which results in a much higher triose phosphate flux into the cytosol; at the same time, the activity of invertase is increased. Both increases are shown in wider arrows in gray. The v1, v2, etc., are the reaction rates with simple mass action kinetics. Abbreviation: Pext, “external” phosphate in the chloroplast; TPext, “external” triose phosphate in the chloroplast; P, phosphate; TP, triose phosphate; F6P, fructose-6-phosphate; G6P, glucose-6-phosphate; UDP, uridine diphosphoglucose – glucose; SP, sucrose phosphate; SUC, sucrose; GLC, glucose; FRC, fructose.
